Automatic matches of the figure's words to Homo sapiens gene names (unchecked): APP, DUSP22, PSEN1, BACE1, BRCA1
Automatic matches of the figure's words to Mus musculus gene names (unchecked): Ad, App, Dusp22, Psen1, Bace1, Brca1, ap

Caption: A schematic representation of the selected mechanisms in the pathogenesis of AD. Under physiological conditions, APP is cleaved in the non-amyloidogenic pathway (not shown). In the absence of SORL1 due to epigenetic silencing or mutation, APP is shunted into the late endosomal pathway. In the amyloidogenic pathway, APP enters the late endosome, where it is cleaved by the β-secretase (BACE1), and then by γ-secretase. AICD enters the nucleus and acts as a transcription factor, whereas the Aβ40/42 peptides and sAPPβ are secreted to the extracellular space. An imbalance of Aβ production and its clearance from the brain promotes Aβ aggregation and deposition. The Aβ aggregates can activate the kinases involved in the tau pathway, leading to tau hyperphosphorylation. The aberrant hyperphosphorylation of tau causes p-tau to be separated from microtubules (MTs), leading to MTs depolymerization and axonal degeneration. The disruption of the tau pathway leads to the accumulation of tau aggregates to form oligomers and neurofibrillary tangles (NFTs) within neurons. The p-tau oligomers (tau seeds) can be released into the extracellular space and taken up by unaffected neurons. The tau aggregates sequester BRCA1 protein in the cytoplasm and prevent it from executing its physiological function, leading to the accumulation of DNA damage induced by Aβ. Red and green colors highlighted hypermethylation and hypomethylation, respectively. AICD: amyloid precursor protein (APP) intracellular domain; APP: amyloid precursor protein; BRCA1: breast cancer type 1; CAMK2: calcium/calmodulin-dependent protein kinase II; CDK5: cyclin-dependent kinase 5; CTF-β89/99: β-C-terminal fragment 88/99; DUSP22: dual-specificity phosphatase 22; GSK-3B: glycogen synthase kinase-3B; PKA: protein kinase A; PP2A: protein phosphatase 2; sAAPβ: soluble amyloid precursor protein β; SAM: S-adenosyl methionine; SORL1: sortilin related receptor 1; β-sec: beta-secretase 1; γ-sec: γ-secretase.
Paper: The DNA Methylation in Neurological Diseases. Samareh Younesian, et al. Cells. 2022 Nov;11(21):3439. PMC9657829, F4
Pathway figure: DNA Methylation in Neurological Diseases
